Curated lipid reactions of one Mycobacterium tuberculosis H37Rv enzyme (SwissLipids):

- (2E)-butenoyl-CoA + H2O => (3R)-3-hydroxybutanoyl-CoA [RHEA:17851]
- (2E)-octenoyl-CoA + H2O => (3R)-hydroxyoctanoyl-CoA [RHEA:40188]
- (2E)-dodecenoyl-CoA + H2O => (3R)-3-hydroxydodecanoyl-CoA [RHEA:44026]
- (2E)-hexadecenoyl-CoA + H2O => (3R)-hydroxyhexadecanoyl-CoA [RHEA:39161]
- (2E)-eicosenoyl-CoA + H2O => (3R)-hydroxyeicosanoyl-CoA [RHEA:39177]

Name of this entry: htdX (3-hydroxyacyl-thioester dehydratase X, O53664), Mycobacterium tuberculosis H37Rv.